A compound

## Properties
* Formula: C20H16O4S
* Exact mass: 352.0769
* Mol weight: 352.40

## Reactions
* 7-Hydroxymethyl-12-methylbenz[a]anthracene + 3'-Phosphoadenylyl sulfate <=> this compound + Adenosine 3',5'-bisphosphate (R09444, EC 2.8.2.14)

## Pathways
* Metabolism of xenobiotics by cytochrome P450 (map00980)
* Chemical carcinogenesis - DNA adducts (map05204)

Name of this compound: 7-Hydroxymethyl-12-methylbenz[a]anthracene sulfate
KEGG compound C19562

## Cross-references
* CAS: 80733-96-6
* PubChem: 124490234
* ChEBI: 82560
